Organism: Homo sapiens
EC: 3.4.24.87
Location: Secreted
General function: Involved in metalloendopeptidase activity
Specific function: Cleaves the vWF multimers in plasma into smaller forms
Domains: TSP_1 (PF00090), Reprolysin (PF01421)

## Associated metabolites
Calcium

## Gene Ontology
Component: proteinaceous extracellular matrix; extracellular matrix; extracellular region part
Function: metalloendopeptidase activity; endopeptidase activity; metallopeptidase activity; peptidase activity, acting on l-amino acid peptides; peptidase activity; ion binding; zinc ion binding; transition metal ion binding; hydrolase activity; catalytic activity; binding; metal ion binding; cation binding
Process: macromolecule metabolic process; protein metabolic process; proteolysis; metabolic process

## References
PMID 11230166, PMID 15164053, PMID 12975309, PMID 16335952, PMID 11574066, PMID 11557746, PMID 11586351, PMID 11867212, PMID 11535494, PMID 11535495, PMID 12791682, PMID 12975358, PMID 16286459, PMID 12181489, PMID 12614216, PMID 14512317, PMID 14563640, PMID 15126318, PMID 15327386, PMID 16468327, PMID 16160007, PMID 16453338, PMID 16449289

Protein: A disintegrin and metalloproteinase with thrombospondin motifs 13 (gene ADAMTS13, UniProt Q76LX8, HMDBP07465, locus 9q34); also called ADAM-TS 13, ADAM-TS13, ADAMTS-13, vWF-CP, vWF-cleaving protease, von Willebrand factor-cleaving protease